MNXR157050: Exchange of Phenylpyruvate

Reaction: 3-phenylpyruvate (MNXM730221) [side 1] = 3-phenylpyruvate (MNXM730221) [side 2]
Mass and charge balanced. Transport between compartments.
Compounds:
- 3-phenylpyruvate (MNXM730221; chebi:18005), C9H7O3, charge -1, SMILES O=C([O-])C(=O)CC1=CC=CC=C1

The same reaction in each source database:
- BiGG EX_phpyr_e (Exchange of Phenylpyruvate): Phenylpyruvate [model boundary] = Phenylpyruvate [extracellular]
- BiGG PHPYRtex (Phenyl pyruvate transport ex pp): Phenylpyruvate [periplasm] = Phenylpyruvate [extracellular]
- VMH PHPYRtex: keto-phenylpyruvate [extracellular] => keto-phenylpyruvate [periplasm]
